MUTATED-TRNA (cpd27486) in ModelSEED biochemistry

Synonyms: mutated tRNA

MetaCyc MUTATED-TRNA

Consumed in:
- MUTATED-TRNA <=> Nucleoside-Monophosphates (rxn26422, EC 3.1.13.1)
- H2O + MUTATED-TRNA <=> Nucleoside-Monophosphates (rxn41576)